Glycine regulon
Clostridium perfringens ATCC 13124, RegPrecise 3

Biological process: Glycine metabolism
Effector: Glycine
Regulator family: RF00504
Regulog: Glycine - Clostridiaceae
Regulator type: RNA regulatory element
Size: 1 genes in 1 operons
Method: comparative genomics reconstruction; positions are relative to the first gene's start codon

Regulated operons:
Operon glyP
  Element: GATGAAGGTAATGGG... at -242 (score 48.5); TGGACGAGCCTCTGG... at -168 (score 72.7)
  glyP (CPF_1672): Sodium/glycine symporter GlyP
